# NR2C1
Organism: Homo sapiens
Protein name: Nuclear receptor subfamily 2 group C member 1

Ligands in cell-cell communication lists:
17-Epiestriol: listed by MetaLinksDB; metabolite binding; score 393
17-Hydroxyprogesterone: listed by MetaLinksDB; metabolite binding; score 443
17a-Ethynylestradiol: listed by MetaLinksDB; metabolite binding; score 230
5b-Dihydrotestosterone: listed by MetaLinksDB; metabolite binding; score 212
9-cis-Retinoic acid: listed by MetaLinksDB; metabolite binding; score 390
Aldosterone: listed by MetaLinksDB; metabolite binding; score 358
Androstanedione: listed by MetaLinksDB; metabolite binding; score 290
Androstenedione: listed by MetaLinksDB; metabolite binding; score 284
Androstenol: listed by MetaLinksDB; metabolite binding; score 438
Bexarotene: listed by MetaLinksDB; metabolite binding; score 274
Budesonide: listed by MetaLinksDB; metabolite binding; score 322
Calcitriol: listed by MetaLinksDB; metabolite binding; score 518
Cholic acid: listed by MetaLinksDB; metabolite binding; score 388
Crustecdysone: listed by MetaLinksDB; metabolite binding; score 419
Danazol: listed by MetaLinksDB; metabolite binding; score 347
Desoximetasone: listed by MetaLinksDB; metabolite binding; score 389
Dexamethasone: listed by MetaLinksDB; metabolite binding; score 300
Dihydrotestosterone: listed by MetaLinksDB; metabolite binding; score 562
Epitestosterone: listed by MetaLinksDB; metabolite binding; score 291
Estradiol: listed by MetaLinksDB; metabolite binding; score 457
Ethynodiol Diacetate: listed by MetaLinksDB; metabolite binding; score 351
Flunisolide: listed by MetaLinksDB; metabolite binding; score 294
Fluocinonide: listed by MetaLinksDB; metabolite binding; score 437
Fluorometholone: listed by MetaLinksDB; metabolite binding; score 249
Flurandrenolide: listed by MetaLinksDB; metabolite binding; score 346
Fluticasone propionate: listed by MetaLinksDB; metabolite binding; score 385
Isoursodeoxycholic acid: listed by MetaLinksDB; metabolite binding; score 393
Liothyronine: listed by MetaLinksDB; metabolite binding; score 335
Lithocholic acid: listed by MetaLinksDB; metabolite binding; score 518
Methyltestosterone: listed by MetaLinksDB; metabolite binding; score 352
Mifepristone: listed by MetaLinksDB; metabolite binding; score 509
Nandrolone: listed by MetaLinksDB; metabolite binding; score 363
Norethindrone: listed by MetaLinksDB; metabolite binding; score 446
Oleic acid: listed by MetaLinksDB; metabolite binding; score 388
PA(16:0/16:0): listed by MetaLinksDB; metabolite binding; score 484
Prednisolone: listed by MetaLinksDB; metabolite binding; score 371
Progesterone: listed by MetaLinksDB; metabolite binding; score 441
Spironolactone: listed by MetaLinksDB; metabolite binding; score 334
Stanozolol: listed by MetaLinksDB; metabolite binding; score 301
Testosterone: listed by MetaLinksDB; metabolite binding; score 369
Testosterone Propionate: listed by MetaLinksDB; metabolite binding; score 310
all-trans-Retinoic acid: listed by MetaLinksDB; metabolite binding; score 445